1,1-Dichloroethane <=> Chloroethane + Hydrochloric acid
KEGG reaction R09155

[Equation]
1,1-Dichloroethane <=> Chloroethane + Hydrochloric acid

[Compounds]
* Hydrochloric acid (C01327, HCl)
* 1,1-Dichloroethane (C18247, C2H4Cl2)
* Chloroethane (C18248, C2H5Cl)

[Substrate-product pairs]
* 1,1-Dichloroethane / Chloroethane (RC02446)

[Pathways]
* Chloroalkane and chloroalkene degradation (map00625)
* Microbial metabolism in diverse environments (map01120)

[Enzymes]
* (EC 1.97.1.-)

[Comment]
* 1,1-dichloroethane reductive dehalogenase
